Reaction: S-adenosyl-L-homocysteine (MNXM1102167) + H(+) (MNXM1) + (2S)-naringenin 4'-methyl ether (MNXM21071) = S-adenosyl-L-methionine (MNXM1363767) + naringenin (MNXM738153)
Mass and charge balanced.
Compounds:
- S-adenosyl-L-homocysteine (MNXM1102167; chebi:57856), C14H20N6O5S, charge 0, SMILES NC1=NC=NC2=C1N=CN2[C@@H]1O[C@H](CSCC[C@H]([NH3+])C(=O)[O-])[C@@H](O)[C@H]1O
- H(+) (MNXM1; mnx:PROTON), H, charge 1, SMILES [H+]
- (2S)-naringenin 4'-methyl ether (MNXM21071; chebi:27552), C16H14O5, charge 0, SMILES COC1=CC=C([C@@H]2CC(=O)C3=C(C=C(O)C=C3O)O2)C=C1
- S-adenosyl-L-methionine (MNXM1363767; chebi:59789), C15H23N6O5S, charge 1, SMILES C[S+](CC[C@H]([NH3+])C(=O)[O-])C[C@H]1O[C@@H](N2C=NC3=C2N=CN=C3N)[C@H](O)[C@@H]1O
- naringenin (MNXM738153; chebi:50202), C15H12O5, charge 0, SMILES O=C1CC(C2=CC=C(O)C=C2)OC2=CC(O)=CC(O)=C12

The same reaction in each source database:
- ModelSEED: S-Adenosyl-L-methionine + Naringenin = S-Adenosyl-homocysteine + H+ + Isosakuranetin

Names: apigenin 4'-O-methyltransferase; RXN-7777.c; S-adenosyl-L-methionine:5,7,4'-trihydroxyflavone 4'-O-methyltransferase; flavonoid O-methyltransferase; flavonoid methyltransferase; flavonoid 4'-O-methyltransferase
EC numbers: 2.1.1.231 (flavonoid 4'-O-methyltransferase)
Source identifiers: ModelSEED rxn24435
MetaNetX MNXR176998
